7beta,14,16-trihydroxyconfertifolin + benzoate + H(+) = dideacetyl astellolide A + H2O
Rhea reaction RHEA:81067

Left side:
- 7beta,14,16-trihydroxyconfertifolin [7β,14,16-trihydroxyconfertifolin]: CHEBI:231784; formula C15H22O5, charge 0; SMILES C[C@]1(CO)CCC[C@]2(CO)C3=C(C[C@@H](O)[C@@H]12)C(=O)OC3
- benzoate: CHEBI:16150; formula C7H5O2, charge -1; SMILES O=C([O-])c1ccccc1
- H(+) [hydron]: CHEBI:15378; formula H, charge 1; SMILES [H+]
Right side:
- dideacetyl astellolide A: CHEBI:231786; formula C22H26O6, charge 0; SMILES C[C@]1(CO)CCC[C@]2(CO)C3=C(C[C@@H](OC(=O)c4ccccc4)[C@@H]12)C(=O)OC3
- H2O [water]: CHEBI:15377; formula H2O, charge 0; SMILES O
Reaction SMILES (left to right): [H][C@@]12[C@H](O)CC3=C(COC3=O)[C@@]1(CO)CCC[C@]2(C)CO.O=C([O-])C1=CC=CC=C1.[H+]>>[H][C@@]12[C@H](OC(=O)C3=CC=CC=C3)CC3=C(COC3=O)[C@@]1(CO)CCC[C@]2(C)CO.[H]O[H]
Status: approved, chemically balanced.

Enzymes curated in Swiss-Prot (1 proteins, 1 organisms):
- Aspergillus oryzae (strain ATCC 42149 / RIB 40) (Yellow koji mold): astA, Nonribosomal peptide synthetase astA (Q2UEK2; physiological direction left-to-right; experimental; PMID:27628599)

Literature: PMID:27628599
